Automatic matches of the figure's words to Homo sapiens gene names (unchecked): KYNU, KMO, QPRT, ACMSD, SPR
Automatic matches of the figure's words to Mus musculus gene names (unchecked): Kynu, Kmo, Qprt, Acmsd, Spr

Caption: The kynurenine pathway. This schematic illustrates tryptophan (Trp) metabolism though the kynurenine pathway. Tryptophan 2,3-dioxygenase (TDO), one of the rate-limiting enzymes of the kynurenine pathway is up-regulated by elevated glucocorticoids, glucagon and Trp. The kynurenine pathway is also activated under inflammatory conditions. Inflammatory mediators also activate the tetrahydrobiopterin (BH4) pathway. Indoleamine 2,3-dioxygenase (IDO) and guanosine triphosphate cyclohydrolase I (GTPCH), the rate-limiting enzymes of the kynurenine and BH4 pathways, respectively are activated in the presence of inflammatory mediators. Activation of the BH4 pathway results in the accumulation of the metabolite neopterin, an established sensitive biomarker for inflammatory activation and a surrogate for IDO activation. Once activated, the kynurenine pathway transforms the amino acid Trp into a series of intermediates through specific enzymes catalyzing each reaction in various cells/tissues. The metabolites that were measured in the present study are highlighted in gray (Adapted and redrawn from Staats Pires et al).Abbreviations: 3-HAA, 3-hydroxyanthranilic acid; 3-HAO, 3-hydroxyanthranilic acid 3,4-dioxygenase; 3-HK, 3-hydroxykynurenine;AA, anthranilic acid; ACMSD, 2-amino-3-carboxymuconate-6-semialdehyde decarboxylase; GTP, guanosine triphosphate; KATs, kynurenine aminotransferases; KMO, kynurenine 3-monooxygenase; KYNA, kynurenic acid; KYNU, kynureninase; NAD+, nicotinamide adenine dinucleotide; QPRT, quinolinate phosphoribosyltransferase; QUIN, quinolinic acid; SPR, sepiapterina reductase.
Paper: Temporal Profile of Kynurenine Pathway Metabolites in a Rodent Model of Autosomal Recessive Polycystic Kidney Disease. Ananda Staats Pires, et al. Int J Tryptophan Res. 2022;15:11786469221126063. PMC9623391, F1
Pathway figure: Temporal Profile of Kynurenine Pathway Metabolites in a Rodent Model of Autosomal Recessive Polycystic Kidney Disease
